Lyases; Carbon-carbon lyases; Aldehyde-lyases
Rhea reaction RHEA:86995

Enzyme classification: EC 4.1.2.68, Lyases; Carbon-carbon lyases; Aldehyde-lyases
Equation: cortisol = 11beta-hydroxyandrost-4-ene-3,17-dione + glycolaldehyde
Left side:
- cortisol: CHEBI:17650; formula C21H30O5, charge 0; SMILES C[C@]12CCC(=O)C=C1CC[C@@H]1[C@@H]2[C@@H](O)C[C@@]2(C)[C@H]1CC[C@]2(O)C(=O)CO
Right side:
- 11beta-hydroxyandrost-4-ene-3,17-dione [11β-hydroxyandrost-4-ene-3,17-dione]: CHEBI:27967; formula C19H26O3, charge 0; SMILES C[C@]12CCC(=O)C=C1CC[C@@H]1[C@@H]2[C@@H](O)C[C@]2(C)C(=O)CC[C@@H]12
- glycolaldehyde: CHEBI:17071; formula C2H4O2, charge 0; SMILES O=CCO
Status: approved, chemically balanced.
Cross-references: MetaCyc RXN-25416

Literature: PMID:29572237, PMID:3466571, PMID:3475510, PMID:31870912
